# STX6
Organism: Homo sapiens

Complexes listed under this subunit:
STX6 x2, VPS51 x2 [PDB; PDB:4j2c]
HT_SC_Cluster164: STX16, STX6, VPS45 [Compleat]
CFTR-GOPC-STX6 complex: STX6, CFTR, GOPC [CORUM; PMID 20130090]
HT_DM_Cluster134: STX6, STX10, DHRS11 [Compleat; PMID 22036573]
SNARE complex (VAMP3, STX6, VTI1A): STX6, VAMP3, VTI1A [CORUM, Compleat; PMID 11839770]
SNARE complex (VAMP4, STX6, STX16, VTI1a, VTI1b): STX16, STX6, VAMP4, VTI1A, VTI1B [CORUM, Compleat; PMID 11839770]